AMP biosynthesis via de novo pathway in Yersinia enterocolitica serotype O:8 / biotype 1B (strain NCTC 13174 / 8081)

Class: Purine metabolism

Sub-pathway: AMP from IMP
Step 1 of 2: Adenylosuccinate synthetase, gene purA (YE0382), UniProt A1JIS0, EC 6.3.4.4
  IMP + L-aspartate + GTP = N(6)-(1,2-dicarboxyethyl)-AMP + GDP + phosphate + 2 H(+) [RHEA:15753]
  Cofactors: Mg(2+)
  Location: Cytoplasm
  Function: Plays an important role in the de novo pathway of purine nucleotide biosynthesis. Catalyzes the first committed step in the biosynthesis of AMP from IMP.
  Evidence for the pathway: by sequence model
